Pathway: AMP biosynthesis via salvage pathway
Organism: Thermotoga petrophila (strain ATCC BAA-488 / DSM 13995 / JCM 10881 / RKU-1)

Class: Purine metabolism

Sub-pathway: AMP from ADP
Step 1 of 1: Adenylate kinase, gene adk (Tpet_1313), UniProt A5IMA4, EC 2.7.4.3
  AMP + ATP = 2 ADP [RHEA:12973]
  Location: Cytoplasm
  Evidence for the pathway: by sequence model

Sub-pathway: AMP from adenine
Step 1 of 1: Adenine phosphoribosyltransferase, gene apt (Tpet_1399), UniProt A5IMI9, EC 2.4.2.7
  AMP + diphosphate = 5-phospho-alpha-D-ribose 1-diphosphate + adenine [RHEA:16609]
  Location: Cytoplasm
  Evidence for the pathway: by sequence model
